GMPS (guanine monphosphate synthetase)
Signalling relations curated in SPIKE. Organism: Homo sapiens.

Interacts with: CTBP2 (IP) [PMID 16713569]; HLA-B (Y2H) [PMID 17145710]; HLA-C (Y2H) [PMID 17145710]; PRKAB1 (Y2H) [PMID 17145710]; IKBKE (Y2H) [PMID 17145710]